MNXR153324: reaction in the MetaNetX namespace

Reaction: diphosphate + 2-O-(3'-hydroxy)geranyl-3-O-geranyl-sn-glycerol = 3-hydroxy-geranylgeranyl diphosphate + sn-3-O-(geranylgeranyl)glycerol 1-phosphate
Not balanced or not checked.
Compounds:
- diphosphate (MNXM11; chebi:33019), HO7P2, charge -3, SMILES [H]OP(=O)([O-])OP(=O)([O-])[O-]
- 2-O-(3'-hydroxy)geranyl-3-O-geranyl-sn-glycerol (MNXM91919; biggM:3hdgggp)
- 3-hydroxy-geranylgeranyl diphosphate (MNXM6809; biggM:3hggdp)
- sn-3-O-(geranylgeranyl)glycerol 1-phosphate (MNXM731428; chebi:57677), C23H39O6P, charge -2, SMILES CC(C)=CCC/C(C)=C/CC/C(C)=C/CC/C(C)=C/COC[C@H](O)COP(=O)([O-])[O-]

The same reaction in each source database:
- BiGG DGGGPS2: Diphosphate + 2-O-(3'-hydroxy)geranyl-3-O-geranyl-sn-glycerol = (S)-3-O-geranylgeranylglyceryl phosphate + 3-hydroxy-geranylgeranyl diphosphate
